A biochemical reaction

[Equation]
3 S-Adenosyl-L-methionine + Ornithine lipid <=> 3 S-Adenosyl-L-homocysteine + N,N,N-Trimethylornithine lipid

[Compounds]
- S-Adenosyl-L-methionine (C00019, C15H22N6O5S)
- S-Adenosyl-L-homocysteine (C00021, C14H20N6O5S)
- Ornithine lipid (C21672, C9H14N2O5R2)
- N,N,N-Trimethylornithine lipid (C21675, C12H20N2O5R2)

[Substrate-product pairs]
- S-Adenosyl-L-methionine / S-Adenosyl-L-homocysteine (RC00003)
- Ornithine lipid / N,N,N-Trimethylornithine lipid (RC01974)

This reaction is S-adenosyl-L-methionine:ornithine-lipid N-methyltransferase.
KEGG reaction R11797

[Enzymes]
- ornithine lipid N-methyltransferase (EC 2.1.1.344)

[Orthologs]
- ornithine lipid N-methyltransferase (olsG, K22309)

[Comment]
- three-step reaction (see R11798+R11799+R11800)

[Cross-references]
- RHEA: 20464
